MNXR119736: reaction in the MetaNetX namespace

Reaction: a reduced cytochrome c551 (MNXM148015) [side 1] = an oxidized cytochrome c551 (MNXM148069) [side 1] + e(-) (MNXM861) [side 2]
Not balanced or not checked. Transport between compartments.

The same reaction in each source database:
- MetaCyc RXN-15953: an oxidized cytochrome c551 [outside] + E- [inside] => a reduced cytochrome c551 [outside]
